Target: GAR1
Organism: Homo sapiens
Identifier: Q9NY12
Protein name: H/ACA ribonucleoprotein complex subunit 1

Regulation collected from pathway and interaction resources:
Signalling regulators without a cited paper, each inhibits GAR1: CALML6 [KEGG]
Binding partners, no direction known: SMN1 [BioGRID, HINT, HPRD, SPIKE; PMID 12244096, 11509230, 16189514]

Intercellular roles and location: intracellular